A human network variation map (an asterisk marks a variant)

Members
- Electron transfer in Complex II (N00988): Succinate -- CxII -> QH2
- Arsenic to electron transfer in complex II (N01392): As -- AS3MT >> GSTO1 -> MMA -| CxII
- Arsenic to electron transfer in complex II (N01393): As -- AS3MT >> GSTO1 >> AS3MT -> DMA -| CxII
- Electron transfer in Complex III (N00990): QH2 -- CxIII -> CytC
- Cadmium to electron transfer in complex III (N01395): Cd -| CxIII
- Electron transfer in Complex IV (N00998): CytC -- CxIV -> H2O
- Arsenic to electron transfer in complex IV (N01394): As -- AS3MT >> GSTO1 -> MMA -| CxIV

This map is Mitochondrial ROS formation (cancer).
KEGG network variation map nt06252, Homo sapiens
Category: Disease view; Cancer signaling
